Organism: Homo sapiens
Source: CellCellInteractions, functional category of intercellular communication

Members (1584):
- ABCC8, ABCC9, ACE2, ACKR1, ACKR2, ACKR3, ACKR4, ACVR1, ACVR1B, ACVR1C, ACVR2A, ACVR2B, ACVRL1, ADAM15, ADAM23, ADAM9, ADCYAP1R1, ADGRA1, ADGRA2, ADGRA3, ADGRB1, ADGRB2, ADGRB3, ADGRD1, ADGRD2, ADGRE1, ADGRE2, ADGRE3, ADGRE5, ADGRF1, ADGRF2P, ADGRF3, ADGRF4, ADGRF5, ADGRG1, ADGRG2, ADGRG3, ADGRG4, ADGRG5, ADGRG6, ADGRG7, ADGRL1, ADGRL2, ADGRL3, ADGRL4, ADGRV1, ADIPOR1, ADIPOR2, ADORA1, ADORA2A
- ADORA2B, ADORA3, ADRA1A, ADRA1B, ADRA1D, ADRA2A, ADRA2B, ADRA2C, ADRB1, ADRB2, ADRB3, AGER, AGTR1, AGTR2, AHR, ALK, ALPG, AMHR2, AMN, ANKAR, ANPEP, ANTXR1, ANTXR2, ANTXRL, ANXA2, ANXA9, APLNR, APLP1, APOBR, APP, AR, ASGR1, ASGR2, ASTL, ATP6AP2, ATRN, ATRNL1, AVPR1A, AVPR1B, AVPR2, AXL, BAMBI, BCAM, BDKRB1, BDKRB2, BMPR1A, BMPR1B, BMPR2, BRS3, BSG
- BTLA, BTN1A1, C3AR1, C5AR1, C5AR2, CALCR, CALCRL, CASR, CCKAR, CCKBR, CCR1, CCR10, CCR2, CCR3, CCR4, CCR5, CCR6, CCR7, CCR8, CCR9, CCRL2, CD14, CD160, CD163, CD163L1, CD2, CD200R1, CD226, CD244, CD247, CD27, CD28, CD300A, CD300C, CD320, CD33, CD36, CD3D, CD3E, CD3G, CD4, CD40, CD40LG, CD44, CD46, CD47, CD5, CD55, CD6, CD69
- CD7, CD72, CD74, CD79A, CD79B, CD80, CD84, CD86, CD8A, CD8B, CD93, CDH13, CDH2, CDH5, CELSR1, CELSR2, CELSR3, CHRM1, CHRM2, CHRM3, CHRM4, CHRM5, CHRNA1, CHRNA10, CHRNA2, CHRNA3, CHRNA4, CHRNA5, CHRNA6, CHRNA7, CHRNA9, CHRNB1, CHRNB2, CHRNB3, CHRNB4, CHRND, CHRNE, CHRNG, CLEC1A, CLEC1B, CLEC2B, CLEC2D, CLEC4A, CLEC4E, CLEC4F, CLEC4M, CLEC5A, CLEC7A, CMKLR1, CMKLR2
- CMTM1, CMTM3, CMTM4, CMTM6, CMTM7, CNR1, CNR2, CNTFR, CNTN1, CNTNAP1, COLEC12, CR1, CR1L, CR2, CRHR1, CRHR2, CRIM1, CRLF1, CRLF2, CSF1, CSF1R, CSF2RA, CSF2RB, CSF3R, CUBN, CUL5, CX3CR1, CXADR, CXCL16, CXCR1, CXCR2, CXCR3, CXCR4, CXCR5, CXCR6, CYSLTR1, CYSLTR2, DAG1, DCC, DDR1, DDR2, DISP1, DNER, DPP10, DPP4, DPP6, DRD1, DRD2, DRD3, DRD4
- DRD5, EBAG9, EDA2R, EDAR, EDNRA, EDNRB, EFEMP1, EGFR, ENPP1, EPHA1, EPHA10, EPHA2, EPHA3, EPHA4, EPHA5, EPHA6, EPHA7, EPHA8, EPHB1, EPHB2, EPHB3, EPHB4, EPHB6, EPOR, ERBB2, ERBB3, ERBB4, ESR1, ESR2, ESRRA, ESRRB, ESRRG, EVI2A, F2R, F2RL1, F2RL2, F2RL3, F3, FAS, FCAMR, FCAR, FCER1A, FCER1G, FCER2, FCGR1A, FCGR1BP, FCGR2A, FCGR2B, FCGR2C, FCGR3A
- FCGR3B, FCGRT, FCN1, FCRL1, FCRL2, FCRL3, FCRL4, FCRL5, FFAR1, FFAR2, FFAR3, FFAR4, FGFR1, FGFR2, FGFR3, FGFR4, FGFRL1, FLT1, FLT3, FLT4, FLVCR1, FOLR1, FOLR2, FOLR3, FPR1, FPR2, FPR3, FSHR, FZD1, FZD10, FZD2, FZD3, FZD4, FZD5, FZD6, FZD7, FZD8, FZD9, GABBR1, GABBR2, GABRA1, GABRA2, GABRA3, GABRA4, GABRA5, GABRA6, GABRB1, GABRB2, GABRB3, GABRD
- GABRE, GABRG1, GABRG2, GABRG3, GABRP, GABRQ, GABRR1, GABRR2, GABRR3, GALR1, GALR2, GALR3, GAS1, GCGR, GET1, GFRA1, GFRA2, GFRA3, GFRA4, GFRAL, GHR, GHRHR, GHSR, GIPR, GLP1R, GLP2R, GLRA1, GLRA2, GLRA3, GLRB, GNRHR, GNRHR2, GP1BA, GP1BB, GP6, GPA33, GPBAR1, GPR101, GPR119, GPR12, GPR132, GPR135, GPR139, GPR141, GPR142, GPR143, GPR146, GPR148, GPR149, GPR15
- GPR150, GPR151, GPR152, GPR153, GPR156, GPR157, GPR158, GPR160, GPR161, GPR162, GPR17, GPR171, GPR173, GPR174, GPR176, GPR179, GPR18, GPR182, GPR183, GPR19, GPR20, GPR21, GPR22, GPR25, GPR26, GPR27, GPR3, GPR31, GPR32, GPR32P1, GPR33, GPR34, GPR35, GPR37, GPR37L1, GPR39, GPR4, GPR42, GPR45, GPR50, GPR52, GPR55, GPR6, GPR61, GPR62, GPR63, GPR65, GPR68, GPR75, GPR78
- GPR82, GPR83, GPR84, GPR85, GPR87, GPR88, GPRC5A, GPRC5B, GPRC5C, GPRC5D, GPRC6A, GRIA1, GRIA2, GRIA3, GRIA4, GRID1, GRID2, GRIK1, GRIK2, GRIK3, GRIK4, GRIK5, GRIN1, GRIN2A, GRIN2B, GRIN2C, GRIN2D, GRIN3A, GRIN3B, GRM1, GRM2, GRM3, GRM4, GRM5, GRM6, GRM7, GRM8, GRPR, GUCY2C, GUCY2F, GYPA, HAVCR1, HCAR1, HCAR2, HCAR3, HCRTR1, HCRTR2, HCST, HJV, HLA-DOA
- HLA-DPA1, HLA-E, HRH1, HRH2, HRH3, HRH4, HS6ST3, HTR1A, HTR1B, HTR1D, HTR1E, HTR1F, HTR2A, HTR2B, HTR2C, HTR3A, HTR3B, HTR3C, HTR3D, HTR3E, HTR4, HTR5A, HTR6, HTR7, HYAL2, IFI27L2, IFNAR1, IFNAR2, IFNGR1, IFNGR2, IFNLR1, IGF1R, IGF2R, IGFLR1, IGHA1, IGHD, IGHM, IGSF1, IGSF6, IL10RA, IL10RB, IL11RA, IL12RB1, IL12RB2, IL13RA1, IL13RA2, IL15RA, IL17RA, IL17RB, IL17RC
- IL17RD, IL17RE, IL18R1, IL18RAP, IL1R1, IL1R2, IL1RAP, IL1RAPL1, IL1RAPL2, IL1RL1, IL1RL2, IL20RA, IL20RB, IL21R, IL22RA1, IL22RA2, IL23R, IL27RA, IL2RA, IL2RB, IL2RG, IL31RA, IL3RA, IL4R, IL5RA, IL6R, IL6ST, IL7R, IL9R, ILDR1, IMPG2, INSR, INSRR, ITGA1, ITGA10, ITGA11, ITGA2, ITGA2B, ITGA3, ITGA4, ITGA5, ITGA6, ITGA7, ITGA8, ITGA9, ITGAD, ITGAE, ITGAL, ITGAM, ITGAV
- ITGAX, ITGB1, ITGB2, ITGB3, ITGB4, ITGB5, ITGB6, ITGB7, ITGB8, ITPR2, ITPR3, IZUMO1, IZUMO1R, JAML, KCNJ10, KCTD16, KCTD8, KDR, KIR2DL1, KIR2DL2, KIR2DL3, KIR2DL4, KIR2DL5A, KIR2DL5B, KIR2DS1, KIR2DS2, KIR2DS3, KIR2DS4, KIR2DS5, KIR3DL1, KIR3DL2, KIR3DL3, KIR3DS1, KISS1R, KIT, KLB, KLRB1, KLRC1, KLRC2, KLRC3, KLRD1, KLRF1, KLRF2, KLRG1, KLRK1, LAG3, LAIR1, LAMA5, LDLR, LDLRAD2
- LDLRAD3, LEPR, LGR4, LGR5, LGR6, LHCGR, LIFR, LILRA1, LILRA2, LILRA3, LILRB1, LILRB2, LILRB3, LILRB4, LILRB5, LINGO1, LMBR1L, LOXL2, LOXL3, LPAR1, LPAR2, LPAR3, LPAR4, LPAR5, LPAR6, LRP1, LRP12, LRP1B, LRP2, LRP4, LRP5, LRP5L, LRP6, LRP8, LRRC4, LRRC4B, LRRN2, LSR, LTB4R, LTB4R2, LTBP1, LTBP4, LTK, LY75, LY9, LYPD4, LYVE1, MADCAM1, MARCO, MAS1
- MAS1L, MC1R, MC2R, MC3R, MC4R, MC5R, MCHR1, MCHR2, MCOLN1, MEGF8, MELTF, MERTK, MET, MICB, MLNR, MMD, MPIG6B, MPL, MR1, MRAP2, MRC1, MRGPRD, MRGPRE, MRGPRF, MRGPRG, MRGPRX1, MRGPRX2, MRGPRX3, MRGPRX4, MS4A1, MS4A2, MSR1, MST1R, MTNR1A, MTNR1B, MUSK, NCR1, NCR2, NCR3, NECTIN1, NECTIN2, NEO1, NETO1, NETO2, NFAM1, NGFR, NISCH, NLGN1, NLGN2, NLGN3
- NLGN4X, NMBR, NMUR1, NMUR2, NOTCH1, NOTCH2, NOTCH3, NOTCH4, NPBWR1, NPBWR2, NPFFR1, NPFFR2, NPR1, NPR2, NPR3, NPSR1, NPTN, NPTXR, NPY1R, NPY2R, NPY4R, NPY5R, NR0B1, NR0B2, NR1D1, NR1H2, NR1H3, NR1H4, NR1I2, NR2C2, NR2E3, NR2F2, NR2F6, NR3C1, NR3C2, NR4A2, NR5A1, NR5A2, NR6A1, NRN1, NRP1, NRP2, NRXN1, NRXN2, NRXN3, NTNG2, NTRK1, NTRK2, NTRK3, NTSR1
- NTSR2, OGFR, OGFRL1, OLR1, OPN1LW, OPN1MW, OPN1MW2, OPN1SW, OPN3, OPN4, OPN5, OPRD1, OPRK1, OPRL1, OPRM1, OR10A2, OR10A3, OR10A4, OR10A5, OR10A6, OR10A7, OR10AC1, OR10AD1, OR10AG1, OR10C1, OR10D3, OR10D4P, OR10G2, OR10G3, OR10G4, OR10G6, OR10G7, OR10G8, OR10G9, OR10H1, OR10H2, OR10H3, OR10H4, OR10H5, OR10J1, OR10J3, OR10J4, OR10J5, OR10J6P, OR10K1, OR10K2, OR10P1, OR10Q1, OR10R2, OR10S1
- OR10T2, OR10V1, OR10W1, OR10X1, OR10Z1, OR11A1, OR11G2, OR11H1, OR11H12, OR11H2, OR11H4, OR11H6, OR11H7, OR11L1, OR12D2, OR12D3, OR13A1, OR13C2, OR13C3, OR13C4, OR13C5, OR13C6P, OR13C8, OR13C9, OR13D1, OR13F1, OR13G1, OR13H1, OR13J1, OR14A16, OR14A2, OR14C36, OR14I1, OR14J1, OR14K1, OR14L1, OR1A1, OR1A2, OR1B1, OR1C1, OR1D2, OR1D4, OR1D5, OR1E1, OR1E2, OR1E3, OR1F1, OR1F12P, OR1F2P, OR1G1
- OR1I1, OR1J1, OR1J2, OR1J4, OR1K1, OR1L1, OR1L3, OR1L4, OR1L6, OR1L8, OR1M1, OR1N1, OR1N2, OR1P1, OR1Q1, OR1S1, OR1S2, OR2A1, OR2A12, OR2A14, OR2A2, OR2A25, OR2A4, OR2A5, OR2A7, OR2AE1, OR2AG1, OR2AG2, OR2AJ1, OR2AK2, OR2AP1, OR2AT4, OR2B11, OR2B2, OR2B3, OR2B6, OR2B8, OR2C1, OR2C3, OR2D2, OR2D3, OR2F1, OR2F2, OR2G2, OR2G3, OR2G6, OR2H1, OR2H2, OR2I1, OR2J1
- OR2J2, OR2J3, OR2K2, OR2L13, OR2L2, OR2L3, OR2L5, OR2L8, OR2M2, OR2M3, OR2M4, OR2M5, OR2M7, OR2S2, OR2T1, OR2T10, OR2T11, OR2T12, OR2T2, OR2T27, OR2T29, OR2T3, OR2T33, OR2T34, OR2T35, OR2T4, OR2T5, OR2T6, OR2T7, OR2T8, OR2V1, OR2V2, OR2W1, OR2W3, OR2W5P, OR2W6P, OR2Y1, OR2Z1, OR3A1, OR3A2, OR3A3, OR3A4P, OR4A15, OR4A16, OR4A47, OR4A4P, OR4A5, OR4A8, OR4B1, OR4C11
- OR4C12, OR4C13, OR4C15, OR4C16, OR4C3, OR4C45, OR4C46, OR4C5, OR4C6, OR4D1, OR4D10, OR4D11, OR4D2, OR4D5, OR4D6, OR4D9, OR4E1, OR4E2, OR4F15, OR4F17, OR4F21, OR4F3, OR4F4, OR4F5, OR4F6, OR4K1, OR4K13, OR4K14, OR4K15, OR4K17, OR4K2, OR4K3, OR4K5, OR4L1, OR4M1, OR4M2, OR4N2, OR4N4, OR4N5, OR4P4, OR4Q2, OR4Q3, OR4S1, OR4S2, OR4X1, OR4X2, OR51A2, OR51A4, OR51A7, OR51B2
- OR51B4, OR51B5, OR51B6, OR51D1, OR51E1, OR51E2, OR51F1, OR51F2, OR51G1, OR51G2, OR51H1, OR51I1, OR51I2, OR51J1, OR51L1, OR51M1, OR51Q1, OR51S1, OR51T1, OR51V1, OR52A1, OR52A4P, OR52A5, OR52B2, OR52B4, OR52B6, OR52D1, OR52E1, OR52E2, OR52E4, OR52E5, OR52E6, OR52E8, OR52H1, OR52I1, OR52I2, OR52J3, OR52K1, OR52K2, OR52L1, OR52L2P, OR52M1, OR52N1, OR52N2, OR52N4, OR52N5, OR52P1, OR52R1, OR52W1, OR52Z1P
- OR56A1, OR56A3, OR56A4, OR56A5, OR56B1, OR56B2, OR56B4, OR5A1, OR5A2, OR5AC1, OR5AC2, OR5AK2, OR5AK3P, OR5AL1, OR5AN1, OR5AP2, OR5AR1, OR5AS1, OR5AU1, OR5B12, OR5B17, OR5B2, OR5B21, OR5B3, OR5C1, OR5D13, OR5D14, OR5D16, OR5D18, OR5F1, OR5G3, OR5H1, OR5H14, OR5H15, OR5H2, OR5H6, OR5I1, OR5J2, OR5K1, OR5K2, OR5K3, OR5K4, OR5L1, OR5L2, OR5M1, OR5M10, OR5M11, OR5M3, OR5M8, OR5M9
- OR5P2, OR5P3, OR5T1, OR5T2, OR5T3, OR5V1, OR5W2, OR6A2, OR6B1, OR6B2, OR6B3, OR6C1, OR6C2, OR6C3, OR6C4, OR6C6, OR6C65, OR6C68, OR6C70, OR6C74, OR6C75, OR6C76, OR6F1, OR6J1, OR6K2, OR6K3, OR6K6, OR6M1, OR6N1, OR6N2, OR6P1, OR6Q1, OR6S1, OR6T1, OR6V1, OR6X1, OR6Y1, OR7A10, OR7A17, OR7A2P, OR7A5, OR7C1, OR7C2, OR7D2, OR7D4, OR7E24, OR7G1, OR7G2, OR7G3, OR8A1
- OR8B12, OR8B2, OR8B3, OR8B4, OR8B8, OR8D1, OR8D2, OR8D4, OR8G1, OR8G2P, OR8G3, OR8G5, OR8H1, OR8H2, OR8H3, OR8I2, OR8J1, OR8J3, OR8K1, OR8K3, OR8K5, OR8S1, OR8U1, OR8U3, OR8U8, OR8U9, OR9A1P, OR9A2, OR9A4, OR9G1, OR9G4, OR9G9, OR9I1, OR9K2, OR9Q1, OR9Q2, OSCAR, OSMR, OXER1, OXGR1, OXTR, P2RX1, P2RX2, P2RX3, P2RX4, P2RX5, P2RX6, P2RX7, P2RY1, P2RY10
- P2RY11, P2RY12, P2RY13, P2RY14, P2RY2, P2RY4, P2RY6, P2RY8, PANX1, PAQR3, PAQR4, PAQR5, PAQR6, PAQR7, PAQR8, PAQR9, PDCD1LG2, PDGFRA, PDGFRB, PDGFRL, PGR, PGRMC2, PIGR, PILRA, PILRB, PKD1L3, PKHD1, PKHD1L1, PLA2R1, PLAUR, PLPP3, PLXDC2, PLXNA1, PLXNA2, PLXNA3, PLXNA4, PLXNB1, PLXNB2, PLXNB3, PLXNC1, PLXND1, PPARA, PPARD, PPARG, PRLHR, PRLR, PROCR, PROKR1, PROKR2, PRSS21
- PTAFR, PTCH1, PTCH2, PTCHD1, PTCHD3, PTCHD4, PTGDR, PTGDR2, PTGER1, PTGER2, PTGER3, PTGER4, PTGFR, PTGIR, PTH1R, PTH2R, PTK7, PTPRB, PTPRC, PTPRCAP, PTPRD, PTPRE, PTPRF, PTPRG, PTPRH, PTPRJ, PTPRK, PTPRM, PTPRN2, PTPRO, PTPRR, PTPRS, PTPRT, PTPRU, PTPRZ1, PVR, QRFPR, RAET1G, RAMP1, RAMP2, RAMP3, RARA, RARB, RARG, RDH8, RELT, RET, RGMB, RGR, RHO
- ROBO1, ROBO2, ROBO4, ROR1, ROR2, RORA, RORC, ROS1, RPSA, RPSA2, RRH, RTN4R, RTN4RL1, RTN4RL2, RTP1, RTP2, RTP4, RXFP1, RXFP2, RXFP3, RXFP4, RXRA, RXRB, RXRG, RYK, RYR1, RYR2, S1PR1, S1PR2, S1PR3, S1PR4, S1PR5, SBSPON, SCARA5, SCARB1, SCARF1, SCARF2, SCTR, SEMA3B, SEMA3C, SEMA3D, SEMA3E, SEMA3G, SEMA4A, SEMA4B, SEMA4C, SEMA4D, SEMA4F, SEMA4G, SEMA5A
- SEMA5B, SEMA6A, SEMA6B, SEMA6C, SEMA7A, SHISA6, SIGMAR1, SLAMF1, SLAMF6, SLAMF7, SLAMF8, SLAMF9, SLC20A2, SLC22A17, SLC39A1, SLC52A1, SLC52A2, SLC7A1, SLITRK5, SMO, SORCS1, SORCS2, SPN, SPRN, SSC4D, SSC5D, SSTR1, SSTR2, SSTR3, SSTR4, SSTR5, STAB1, STAB2, STRA6, SUCNR1, SUSD2, TAAR1, TAAR2, TAAR3P, TAAR5, TAAR6, TAAR8, TAAR9, TACR1, TACR2, TACR3, TACSTD2, TAPT1, TAS1R1, TAS1R2
- TAS1R3, TAS2R1, TAS2R10, TAS2R13, TAS2R14, TAS2R16, TAS2R19, TAS2R20, TAS2R3, TAS2R30, TAS2R31, TAS2R38, TAS2R39, TAS2R4, TAS2R40, TAS2R41, TAS2R42, TAS2R43, TAS2R45, TAS2R46, TAS2R5, TAS2R50, TAS2R60, TAS2R7, TAS2R8, TAS2R9, TBXA2R, TEK, TFR2, TFRC, TGFBR1, TGFBR2, TGFBR3, THBD, THRA, THRB, THY1, TIE1, TIGIT, TINAG, TLR1, TLR10, TLR2, TLR3, TLR4, TLR5, TLR6, TLR7, TLR8, TLR9
- TM2D1, TM7SF2, TMEM123, TMEM219, TMEM52B, TMIGD2, TMPRSS15, TMPRSS2, TMPRSS3, TMPRSS4, TMPRSS5, TNFRSF10A, TNFRSF10B, TNFRSF10C, TNFRSF10D, TNFRSF11A, TNFRSF11B, TNFRSF12A, TNFRSF13B, TNFRSF13C, TNFRSF14, TNFRSF17, TNFRSF18, TNFRSF19, TNFRSF1A, TNFRSF1B, TNFRSF21, TNFRSF25, TNFRSF4, TNFRSF6B, TNFRSF8, TNFRSF9, TPRA1, TRAC, TRBC1, TRBV12-3, TREM1, TREM2, TREML1, TREML2, TRGC2, TRGV3, TRGV9, TRHR, TRIL, TRPC1, TRPC7, TRPM1, TRPM5, TRPM8
- TRPV1, TRPV3, TRPV4, TSHR, TSPAN15, TSPAN32, TSPAN4, TSPAN8, TUB, TYRO3, UNC5A, UNC5C, UTS2R, VCAM1, VDR, VIPR1, VIPR2, VLDLR, VN1R1, VN1R17P, VN1R2, VN1R3, VN1R4, VN1R5, VPREB1, VSTM1, VSTM2B, WSCD2, XCR1, XPR1, ZFYVE27, ZP2, ZP3, ZP4

Category: receptor